# Tetraacylated phosphatidyl-myo-inositol hexamannoside
KEGG glycan G13112
Also called: Ac2PIM6; (Man)6 (acyl)2 (Ino-P)1

Properties:
Composition: (Man)6 (acyl)2 (Ino-P)1

Pathways:
Lipoarabinomannan (LAM) biosynthesis (map00571)
Tuberculosis (map05152)

References:
Guerin ME et al. Molecular basis of phosphatidyl-myo-inositol mannoside biosynthesis and regulation in mycobacteria. J Biol Chem 285:33577-83 (2010) PMID:20801880
